Curated chemical-gene interactions, Comparative Toxicogenomics Database
Organism: Gallus gallus

The compound results in decreased expression of mRNA:
- FGFR3 (PMID 11784008)

The compound results in decreased expression of protein:
- FGFR3 (PMID 11784008)

Compound: Gentamicins (MeSH D005839)
